Pathway figure: Possible mechanism of matrine on inhibiting skeletal muscle atrophy
Paper: Matrine improves skeletal muscle atrophy by inhibiting E3 ubiquitin ligases and activating the Akt/mTOR/FoxO3α signaling pathway in C2C12 myotubes and mice. Li Chen, et al. Oncol Rep. 2019 Aug;42(2):479-494. PMC6610044, F9

Caption: Possible mechanism of matrine on inhibiting skeletal muscle atrophy. Through increasing phosphorylation of key proteins, matrine activates the Akt/mTOR/FoxO3α signaling pathway; therefore, increased muscle protein synthesis and decreased protein degradation occurs.
